MNXR159773: Sialidase, Plasma Membrane (Neu3)

Reaction: N-acetyl-beta-neuraminate (MNXM1106047) + Ganglioside GM3 (homo sapiens) (MNXM8636) = GD3 (homo sapiens) (MNXM6274) + H2O (WATER)
Not balanced or not checked.
Compounds:
- N-acetyl-beta-neuraminate (MNXM1106047; chebi:58705), C11H18NO9, charge -1, SMILES CC(=O)N[C@H]1[C@H]([C@H](O)[C@H](O)CO)O[C@](O)(C(=O)[O-])C[C@@H]1O
- Ganglioside GM3 (homo sapiens) (MNXM8636; biggM:gm3_hs), C42H72N2O21*, charge -1, SMILES [*]C(=O)N[C@@H](CO[C@@H]1O[C@H](CO)[C@@H](O[C@@H]2O[C@H](CO)[C@H](O)[C@H](O[C@]3(C(=O)[O-])C[C@H](O)[C@@H](NC(C)=O)C([C@H](O)[C@H](O)CO)O3)[C@H]2O)[C@H](O)[C@H]1O)[C@H](O)/C=C/CCCCCCCCCCCCC
- GD3 (homo sapiens) (MNXM6274; biggM:gd3_hs), C53H88N3O29*, charge -2, SMILES [*]C(=O)N[C@@H](CO[C@@H]1O[C@H](CO)[C@@H](O[C@@H]2O[C@H](CO)[C@H](O)[C@H](O[C@]3(C(=O)[O-])C[C@H](O)[C@@H](NC(C)=O)C([C@H](O)[C@@H](CO)O[C@]4(C(=O)[O-])C[C@H](O)[C@@H](NC(C)=O)C([C@H](O)[C@H](O)CO)O4)O3)[C@H]2O)[C@H](O)[C@H]1O)[C@H](O)/C=C/CCCCCCCCCCCCC
- H2O (WATER; mnx:WATER), H2O, charge 0, SMILES [H]O[H]

The same reaction in each source database:
- BiGG NEU35e (Sialidase, Plasma Membrane (Neu3)): N-Acetylneuraminate + Ganglioside GM3 (homo sapiens) = H2O H2O + GD3 (homo sapiens)
